The Domain of Unknown Function 3339 (DUF3339) Family (TC 9.A.61)

Transporter Classification Database family. Class 9: Incompletely Characterized Transport Systems; subclass 9.A: Recognized transporters of unknown biochemical mechanism.

The DUF3339 domain is 68 aas in length. It is predicted to contain two transmembrane domains of 20 and 23 residues each but no cleavable signal peptide. Interestingly, several virus sequences have two tandem copies of the gene (4 predicted TMSs), and several larger proteins (enzymes; structural and regulatory proteins) have the DUF3339 domain either N- or C-terminal to the rest of these proteins. Representative sequences of the protein itself ((9.A.61.1.1 - 1.3) or fused structures (9.A.61.2.1 and 3.1) as well as duplicated viral proteins with 4 TMSs (9.A.61.4.1) are included as family members. Most if not all family members are derived from plants and related organisms.